SALL1 (Homo sapiens): relations recorded in Comparative Toxicogenomics Database
Gene-to-gene relations here were derived automatically, often by joining two papers through a shared chemical. They need not mean that one gene acts on the other.

SALL1 has its expression controlled by ESR2 [PMID 19059307]; NOG [PMID 27188386].
SALL1 is affected by 17beta-estradiol [PMID 23019147, 32145629]; 2-palmitoylglycerol [PMID 37199045]; 4,4'-sulfonyldiphenol [PMID 31601247]; 5-aza-2'-deoxycytidine [PMID 27901495]; Delta(9)-tetrahydrocannabinol [PMID 29691375]; FR900359 [PMID 37730182]; S-(1,2-dichlorovinyl)-L-cysteine [PMID 35811015]; acrylamide [PMID 32763439]; aflatoxin B1 [PMID 27153756]; aristolochic acid A [PMID 33212167]; arsenite(3-) [PMID 23974009]; azathioprine [PMID 22623647]; benzo[a]pyrene [PMID 27901495]; benzo[a]pyrene diol epoxide I [PMID 20382639]; bis(2-ethylhexyl) phthalate [PMID 31163220]; bisphenol A [PMID 28582417, 31601247, 33391824]; caffeine [PMID 35688186]; carbamazepine [PMID 25979313]; copper(II) sulfate [PMID 19549813]; cyclosporin A [PMID 20106945, 21632981, 25562108, 27989131]; dicrotophos [PMID 28302478]; dorsomorphin [PMID 27188386]; fonofos [PMID 22847954]; fulvestrant [PMID 31601247]; genistein [PMID 23019147].
SALL1 is affected by indometacin [PMID 16984733]; lipopolysaccharide [PMID 35811015]; methylmercury chloride [PMID 23179753, 26272509, 27188386]; paracetamol [PMID 21420995, 29067470]; parathion [PMID 22847954]; phenylmercury acetate [PMID 26272509, 27188386]; quercetin [PMID 21632981]; raloxifene hydrochloride [PMID 19059307]; rotenone [PMID 29955902]; sodium arsenite [PMID 29301061]; tamoxifen [PMID 14699072, 19059307]; terbufos [PMID 22847954]; trichostatin A [PMID 24935251, 26272509, 27188386]; triclosan [PMID 30510588]; tris(2-butoxyethyl) phosphate [PMID 29024780]; urethane [PMID 28818685]; valproic acid [PMID 19136453, 21427059, 23179753, 24896083, 26272509, 27188386]; venlafaxine hydrochloride [PMID 16341940].